Pathway figure: Schematic of the glycolytic pathway
Paper: METABOLIC CONSIDERATION OF EPIPHYSEAL GROWTH: SURVIVAL RESPONSES IN A TAXING ENVIRONMENT. Irving M. Shapiro, et al. Bone. ;40(3):561-567. PMC1941712, F1

Caption: Schematic of the glycolytic pathway. Chondrocytes of the epiphyseal growth plate exist in a low O2 microenvironment. Under these conditions, the cells generate ATP by glycolysis. Thus, glucose is converted to pyruvate, and under anaerobic conditions, this molecule is reduced to lactate. During the latter step, NADH generated during glycolysis is oxidized to NAD, an important co-enzyme for maintenance of the glycolytic pathway Some pyruvate can be converted to acetyl CoA, by the enzyme pyruvate dehydrogenase (PDH); this molecule serve as an intermediate in the tricarboxylic (citric) acid cycle in the mitochondrion. The low oxemic environment also suppresses the cycle and the flow of electrons into the respiratory chain. This is achieved by stimulating the production and activity of pyruvate dehydrogenase kinase (PDK), an enzyme that inhibits PDH.
